Disease: Chronic pancreatitis
KEGG disease H01680
Category: Digestive system disease

Chronic pancreatitis is a progressive inflammatory disease of the pancreas that will finally result in both exocrine and endocrine insufficiency. Chronic pancreatitis develops gradually and worsens over time, resulting in permanent organ damage. It is usually caused by recurrent episodes of pancreatic necro-inflammation, leading to pancreatic atrophy and dysfunction. It manifests clinically as maldigestion, weight loss, abdominal pain and eventually diabetes. Six major etiologies for chronic pancreatitis have been identified, namely toxic-metabolic (including alcohol), idiopathic, genetic, autoimmune, recurrent and severe acute pancreatitis, and obstruction. Oral protease inhibitors are currently used as a medical treatment for chronic pancreatitis.

[Drugs]
* Pancrelipase

[Classification]
* Human diseases in ICD-11 classification > 13 Diseases of the digestive system > Diseases of pancreas > DC32  Chronic pancreatitis

[Comment]
* See also H00933 Hereditary pancreatitis.

[Cross-references]
* ICD-11: DC32
* MeSH: D050500

[References]
* Banks PA et al. The management of acute and chronic pancreatitis. Gastroenterol Hepatol (N Y) 6:1-16 (2010)
* Frossard JL et al. Concomitant autoimmune and genetic pancreatitis leads to severe inflammatory conditions. World J Gastroenterol 14:2596-8 (2008) doi:10.3748/wjg.14.2596
* Hirano K et al. Total cholesterol level for assessing pancreatic insufficiency due to chronic pancreatitis. Gut Liver 8:563-8 (2014) doi:10.5009/gnl13366
* Motoo Y. Antiproteases in the treatment of chronic pancreatitis. JOP 8:533-7 (2007)
* Kitagawa M and Hayakawa T. Antiproteases and the pancreas: basic and clinical update. Conclusion remarks. JOP 8:538-44 (2007)
